# hypothetical protein (PA4014)

Organism: Pseudomonas aeruginosa PAO1
Location: Cytoplasmic Membrane

## Gene Ontology
Component: integral component of membrane